BANF1 (barrier to autointegration factor 1)
Signalling relations curated in SPIKE. Organism: Homo sapiens.

Interacts with: EMD (IP) [PMID 16189514]; HLA-B (Y2H) [PMID 17145710, 17353931]; TMPO (IP) [PMID 16713569]; CDK5RAP3 (Y2H) [PMID 17145710, 17353931]